A mathematical model

Component membrane
  values: V = -75 millivolt, E_R = -75 millivolt, Cm = 1 microF per cm2, stim_period = 50 millisecond, stim_duration = 0.5 millisecond, stim_amplitude = 20 microA per cm2
  i_Stim = {stim_amplitude if time - floor(time / stim_period) * stim_period <= stim_duration; otherwise 0}
  d(V)/dtime = (-(-i_Stim + i_Na + i_K + i_L)) / Cm
Component sodium_channel
  values: o115 = 115 millivolt, g_Na = 120 milliS per cm2
  E_Na = E_R + o115
  i_Na = g_Na * m^3 * h * (V - E_Na)
Component sodium_channel_m_gate
  values: o50 = 50 millivolt, c0_1 = 0.1 per millivolt millisecond, o75 = 75 millivolt, d10 = 10 millivolt, c4 = 4 per millisecond, d18 = 18 millivolt, m = 0.05
  alpha_m = {1 if V = -o50; otherwise (-c0_1) * (V + o50) / (exp((-(V + o50)) / d10) - 1)}
  beta_m = c4 * exp((-(V + o75)) / d18)
  d(m)/dtime = alpha_m * (1 - m) - beta_m * m
Component sodium_channel_h_gate
  values: o45 = 45 millivolt, o75 = 75 millivolt, d10 = 10 millivolt, c0_07 = 0.07 per millisecond, d20 = 20 millivolt, h = 0.6
  alpha_h = c0_07 * exp((-(V + o75)) / d20)
  beta_h = 1 / (exp((-(V + o45)) / d10) + 1)
  d(h)/dtime = alpha_h * (1 - h) - beta_h * h
Component potassium_channel
  values: o12 = 12 millivolt, g_K = 36 milliS per cm2
  E_K = E_R - o12
  i_K = g_K * n^4 * (V - E_K)
Component potassium_channel_n_gate
  values: c0_01 = 0.01 per millivolt millisecond, o75 = 75 millivolt, d10 = 10 millivolt, o65 = 65 millivolt, d80 = 80 millivolt, c0_125 = 0.125 per millisecond, n = 0.325
  alpha_n = (-c0_01) * (V + o65) / (exp((-(V + o65)) / d10) - 1)
  beta_n = c0_125 * exp((V + o75) / d80)
  d(n)/dtime = alpha_n * (1 - n) - beta_n * n
Component leakage_current
  values: o10_613 = 10.613 millivolt, g_L = 0.3 milliS per cm2
  E_L = E_R + o10_613
  i_L = g_L * (V - E_L)

This is Model Status (CellML model, repository jonovik/cgptoolbox).

Publication: PMID 12991237

This version has had a stimulus protocol component added to allow the model to simulate multiple action potentials, has been unit checked and curated and is known to run in COR and PCEnv.
In a series of papers published in 1952, A.L. Hodgkin and A.F. Huxley presented the results of a series of experiments in which they investigated the flow of electric current through the surface membrane of the giant nerve fibre of a squid. In the summary paper of the Hodgkin and Huxley model, the authors developed a mathematical description of the behaviour of the membrane based upon these experiments, which accounts for the conduction and excitation of the fibre. The form of this description has been used as the basis for almost all other ionic current models of excitable tissues, including Purkinje fibres and cardiac atrial and ventricular muscle.
The summary paper is cited below:
A Quantitative Description of Membrane Current and its Application to Conduction and Excitation in Nerve, A. L. Hodgkin and A. F. Huxley, 1952, The Journal of Physiology, 117, 500-544. PubMed ID: 12991237